# 3'-phosphoadenylylsulfate:digalactosylceramide 3'-sulfotransferase
KEGG reaction R05105

[Equation]
3'-Phosphoadenylyl sulfate + Digalactosylceramide <=> Adenosine 3',5'-bisphosphate + Digalactosylceramide sulfate

[Compounds]
3'-Phosphoadenylyl sulfate (C00053, C10H15N5O13P2S)
Adenosine 3',5'-bisphosphate (C00054, C10H15N5O10P2)
Digalactosylceramide (C06126, C31H56NO13R)
Digalactosylceramide sulfate (C06127, C31H56NO16SR)

[Substrate-product pairs]
3'-Phosphoadenylyl sulfate / Adenosine 3',5'-bisphosphate (RC00007)
Digalactosylceramide / Digalactosylceramide sulfate (RC00231)

[Pathways]
Sphingolipid metabolism (map00600)

[Enzymes]
galactosylceramide sulfotransferase (EC 2.8.2.11)

[Orthologs]
galactosylceramide sulfotransferase (GAL3ST1, K01019): human GAL3ST1

[Comment]
Same as: R06122
